Organism: Homo sapiens
Source: UniProt family, family

Members (3):
CLSTN1, CLSTN2, CLSTN3

Category: Calsyntenin